Curated chemical-gene interactions, Comparative Toxicogenomics Database (part 6 of 12)
Organism: Mus musculus

- the compound inhibits the reaction [Cadmium Chloride results in increased expression of NFKB1 protein] (PMID 27279585)
- the compound inhibits the reaction [Lipopolysaccharides results in increased activity of and results in increased localization of NFKB1 protein] (PMID 10188978)
- the compound inhibits the reaction [Sodium Glutamate results in increased expression of NFKB1 mRNA] (PMID 28708105)
- the compound inhibits the reaction [Dextran Sulfate results in increased phosphorylation of NFKBIA protein] (PMID 19940103)
- the compound inhibits the reaction [lipopolysaccharide, E coli O55-B5 results in increased phosphorylation of NFKBIA protein] (PMID 25651848)
- the compound inhibits the reaction [[Lipopolysaccharides co-treated with TLR4] results in increased phosphorylation of NFKBIA protein] (PMID 22118570)
- the compound inhibits the reaction [Lipopolysaccharides results in increased degradation of NFKBIA protein] (PMID 15589480)
- the compound inhibits the reaction [Lipopolysaccharides results in increased phosphorylation of and results in increased degradation of NFKBIA protein] (PMID 10188978)
- the compound inhibits the reaction [Lipopolysaccharides results in increased phosphorylation of NFKBIA protein] (PMID 22118570, 22363816)
- the compound inhibits the reaction [Tetradecanoylphorbol Acetate affects the localization of NFKBIA protein] (PMID 18551458)
- the compound inhibits the reaction [Tetradecanoylphorbol Acetate results in increased phosphorylation of and results in increased degradation of NFKBIA protein] (PMID 16474181)
- the compound inhibits the reaction [titanium dioxide results in decreased expression of NHSL3 mRNA] (PMID 31298478)
- the compound inhibits the reaction [Aluminum Chloride results in increased expression of NLRP3 mRNA] (PMID 34614429)
- the compound inhibits the reaction [Aluminum Chloride results in increased expression of NLRP3 protein] (PMID 34614429)
- the compound inhibits the reaction [[Cholesterol co-treated with bisphenol A] results in increased expression of NLRP3 protein] (PMID 33239236)
- the compound inhibits the reaction [Lipopolysaccharides results in increased expression of NOS] (PMID 23921197)
- dorsomorphin inhibits the reaction [the compound inhibits the reaction [Morphine results in increased expression of NOS2 protein]] (PMID 24756886)
- Niacinamide inhibits the reaction [the compound results in decreased expression of NOS2 mRNA] (PMID 23735732)
- Niacinamide inhibits the reaction [the compound results in decreased expression of NOS2 protein] (PMID 23735732)
- NOS2 protein results in increased susceptibility to the compound (PMID 12003803)
- pyrrolidine dithiocarbamic acid promotes the reaction [the compound results in decreased expression of NOS2 mRNA] (PMID 23735732)
- pyrrolidine dithiocarbamic acid promotes the reaction [the compound results in decreased expression of NOS2 protein] (PMID 23735732)
- the compound analog inhibits the reaction [Lipopolysaccharides results in increased expression of NOS2 protein] (PMID 23791078, 27159630)
- the compound inhibits the reaction [Azoxymethane results in increased expression of NOS2 mRNA] (PMID 21355597)
- the compound inhibits the reaction [Azoxymethane results in increased expression of NOS2 protein] (PMID 21355597)
- the compound inhibits the reaction [Dextran Sulfate results in increased expression of NOS2 mRNA] (PMID 38437956)
- the compound inhibits the reaction [Dextran Sulfate results in increased expression of NOS2 protein] (PMID 20132809, 20155626)
- the compound inhibits the reaction [Dietary Fats results in increased expression of NOS2 mRNA] (PMID 26423427)
- the compound inhibits the reaction [lipopolysaccharide, E coli O55-B5 results in increased expression of NOS2 mRNA] (PMID 24041027, 25651848)
- the compound inhibits the reaction [lipopolysaccharide, Escherichia coli O111 B4 results in increased expression of NOS2 protein] (PMID 27052214)
- the compound inhibits the reaction [[Lipopolysaccharides co-treated with Thioglycolates] results in increased expression of NOS2 mRNA] (PMID 22698256)
- the compound inhibits the reaction [Lipopolysaccharides promotes the reaction [NOS2 protein results in increased chemical synthesis of Nitric Oxide]] (PMID 20527891)
- the compound inhibits the reaction [Lipopolysaccharides results in decreased expression of NOS2 protein] (PMID 16116226)
- the compound inhibits the reaction [Lipopolysaccharides results in increased activity of NOS2 protein] (PMID 12628514)
- the compound inhibits the reaction [Lipopolysaccharides results in increased expression of NOS2 mRNA] (PMID 10188978, 16183991, 22363816)
- the compound inhibits the reaction [[Lipopolysaccharides results in increased expression of NOS2 mRNA] which results in increased abundance of Nitric Oxide] (PMID 20712904)
- the compound inhibits the reaction [[Lipopolysaccharides results in increased expression of NOS2 mRNA] which results in increased chemical synthesis of Nitric Oxide] (PMID 10086329)
- the compound inhibits the reaction [Lipopolysaccharides results in increased expression of NOS2 protein] (PMID 15589480, 22118570, 22363816)
- the compound inhibits the reaction [[Lipopolysaccharides results in increased expression of NOS2 protein] which results in increased chemical synthesis of Nitric Oxide] (PMID 10188978, 12175900, 21284090)
- the compound inhibits the reaction [Morphine results in increased expression of NOS2 protein] (PMID 24756886)
- the compound inhibits the reaction [Rotenone results in increased expression of NOS2 mRNA] (PMID 23593274, 34391968)
- the compound inhibits the reaction [Rotenone results in increased expression of NOS2 protein] (PMID 34391968)
- the compound inhibits the reaction [Tetradecanoylphorbol Acetate results in increased activity of NOS2 protein] (PMID 18551458)
- the compound inhibits the reaction [Tetradecanoylphorbol Acetate results in increased expression of NOS2 protein] (PMID 24672638)
- the compound inhibits the reaction [Titanium results in increased expression of NOS2 mRNA] (PMID 26878849)
- the compound inhibits the reaction [TNF protein results in increased expression of NOS2 protein] (PMID 22069489)
- the compound metabolite inhibits the reaction [Lipopolysaccharides promotes the reaction [NOS2 protein results in increased chemical synthesis of Nitric Oxide]] (PMID 20527891)
- the compound metabolite inhibits the reaction [Lipopolysaccharides results in increased expression of NOS2 protein] (PMID 20527891)
- S-methylisothiopseudouronium promotes the reaction [the compound results in decreased expression of NOS2] (PMID 23735732)
- tin protoporphyrin IX inhibits the reaction [the compound inhibits the reaction [lipopolysaccharide, E coli O55-B5 results in increased expression of NOS2 mRNA]] (PMID 24041027)
- Wortmannin inhibits the reaction [the compound inhibits the reaction [Lipopolysaccharides results in increased expression of NOS2 mRNA]] (PMID 22952890)
- Wortmannin inhibits the reaction [the compound inhibits the reaction [Lipopolysaccharides results in increased expression of NOS2 protein]] (PMID 22952890)
- NOS3 protein results in increased susceptibility to the compound (PMID 22552115)
- the compound inhibits the reaction [Dietary Fats results in decreased expression of NOS3 mRNA] (PMID 27260466)
- [the compound results in increased expression of NOS3 protein] which results in increased chemical synthesis of Nitric Oxide (PMID 20675566)
- the compound results in increased phosphorylation of and results in increased activity of NOS3 protein (PMID 22933112)
- the compound inhibits the reaction [Glucose results in increased expression of and results in increased activity of NOX1 protein] (PMID 23731528)
- the compound inhibits the reaction [Glucose results in increased expression of NOX1 mRNA] (PMID 23731528)
- the compound inhibits the reaction [Lipopolysaccharides results in increased expression of NOX1 mRNA] (PMID 19293636)
- the compound inhibits the reaction [Titanium results in increased expression of NOX1 mRNA] (PMID 26878849)
- the compound results in decreased expression of and results in decreased activity of NOX3 protein (PMID 20675566)
- [the compound results in decreased expression of and results in decreased activity of NOX3 protein] which results in decreased abundance of Superoxides (PMID 20675566)
- the compound inhibits the reaction [Doxorubicin results in increased expression of NPPA protein] (PMID 23695218)
- [the compound co-treated with 3,4,3',4'-tetrachlorobiphenyl] results in increased expression of NQO1 mRNA (PMID 24231106)
- the compound inhibits the reaction [9,10-Dimethyl-1,2-benzanthracene results in increased activity of NQO1 protein] (PMID 18694800)
- the compound inhibits the reaction [Dibutyl Phthalate results in decreased expression of NQO1 protein] (PMID 33254669)
- [Dietary Fats co-treated with the compound] results in increased expression of NRF1 mRNA (PMID 29197120)
- [lipopolysaccharide, E coli O55-B5 co-treated with the compound] results in increased expression of NRF1 mRNA (PMID 24041027)
- SIRT1 protein affects the reaction [the compound results in increased expression of NRF1 mRNA] (PMID 34216621)
- STK11 protein affects the reaction [the compound results in increased expression of NRF1 mRNA] (PMID 34216621)
- tin protoporphyrin IX inhibits the reaction [[lipopolysaccharide, E coli O55-B5 co-treated with the compound] results in increased expression of NRF1 mRNA] (PMID 24041027)
- tin protoporphyrin IX inhibits the reaction [the compound results in increased expression of NRF1 mRNA] (PMID 24041027)
- the compound inhibits the reaction [titanium dioxide results in decreased expression of NUDT7 mRNA] (PMID 31298478)
- the compound inhibits the reaction [Aluminum Chloride results in decreased expression of OCLN mRNA] (PMID 35156769)
- the compound inhibits the reaction [Aluminum Chloride results in decreased expression of OCLN protein] (PMID 34614429, 35156769)
- the compound inhibits the reaction [Dextran Sulfate results in decreased expression of OGA protein] (PMID 38437956)
- the compound inhibits the reaction [Dextran Sulfate results in increased expression of OGT protein] (PMID 38437956)
- OLR1 protein affects the susceptibility to the compound (PMID 20940732)
- 6-chloro-2,3,4,9-tetrahydro-1H-carbazole-1-carboxamide inhibits the reaction [the compound inhibits the reaction [manganese chloride results in decreased expression of OPA1 protein]] (PMID 34738708)
- the compound inhibits the reaction [manganese chloride results in decreased expression of OPA1 protein] (PMID 34738708)
- the compound inhibits the reaction [Dietary Fats affects the expression of OR2L13 mRNA] (PMID 17086191)
- the compound promotes the reaction [titanium dioxide results in increased expression of ORM1 mRNA] (PMID 31298478)
- the compound inhibits the reaction [OVAL protein results in decreased expression of PTEN mRNA] (PMID 25739523)
- the compound inhibits the reaction [OVAL protein results in decreased expression of PTEN protein] (PMID 25739523)
- the compound inhibits the reaction [titanium dioxide results in increased expression of P4HA1 mRNA] (PMID 31298478)
- 1-(4-dimethylaminomethylphenyl)-8,9-dihydro-7H-2,7,9a-benzo(cd)azulen-6-one inhibits the reaction [the compound promotes the reaction [PARP1 protein binds to YARS1 protein]] (PMID 25533949)
- the compound inhibits the reaction [bisphenol A promotes the reaction [Cholesterol results in increased cleavage of PARP1 protein]] (PMID 33239236)
- the compound inhibits the reaction [PPT1 gene mutant form results in increased expression of PARP1 protein modified form] (PMID 21224254)
- the compound inhibits the reaction [Sodium Fluoride results in increased cleavage of PARP1 protein] (PMID 24296261)
- the compound promotes the reaction [PARP1 protein binds to YARS1 protein] (PMID 25533949)
- [the compound co-treated with Imiquimod] results in increased expression of PCK1 mRNA (PMID 25965695)
- the compound inhibits the reaction [Sodium Glutamate results in increased expression of PCK1 mRNA] (PMID 28708105)
- the compound promotes the reaction [T0901317 results in decreased expression of PCK1 mRNA] (PMID 23591747)
- [the compound co-treated with Ellagic Acid] inhibits the reaction [9,10-Dimethyl-1,2-benzanthracene results in increased expression of PCNA mRNA] (PMID 20103723)
- [the compound co-treated with Plant Extracts] inhibits the reaction [9,10-Dimethyl-1,2-benzanthracene results in increased expression of PCNA mRNA] (PMID 20103723)
- the compound inhibits the reaction [Acetaminophen results in decreased expression of PCNA protein] (PMID 25956474)
- [Sirolimus co-treated with the compound] results in increased stability of PDCD4 protein (PMID 24304514)
- TSC2 gene mutant form promotes the reaction [[Sirolimus co-treated with the compound] results in increased stability of PDCD4 protein] (PMID 24304514)
- dorsomorphin inhibits the reaction [the compound results in increased expression of PDHA1 protein] (PMID 25761413)
- PRKAA1 gene mutant form inhibits the reaction [the compound results in increased expression of PDHA1 protein] (PMID 25761413)
- the compound inhibits the reaction [titanium dioxide results in increased expression of PDIA4 mRNA] (PMID 31298478)
- 6-chloro-2,3,4,9-tetrahydro-1H-carbazole-1-carboxamide inhibits the reaction [the compound inhibits the reaction [Doxorubicin results in increased expression of PDK4 protein]] (PMID 26450947)
- [the compound co-treated with Quercetin co-treated with Phytic Acid] results in increased expression of PDK4 mRNA (PMID 18657603)
- the compound inhibits the reaction [Doxorubicin results in increased expression of PDK4 protein] (PMID 26450947)
- sirtinol inhibits the reaction [the compound inhibits the reaction [Doxorubicin results in increased expression of PDK4 protein]] (PMID 26450947)
- 6-chloro-2,3,4,9-tetrahydro-1H-carbazole-1-carboxamide inhibits the reaction [the compound inhibits the reaction [Doxorubicin results in decreased expression of PDPK1 protein]] (PMID 26450947)
- the compound inhibits the reaction [Doxorubicin results in decreased expression of PDPK1 protein] (PMID 26450947)
- sirtinol inhibits the reaction [the compound inhibits the reaction [Doxorubicin results in decreased expression of PDPK1 protein]] (PMID 26450947)
- the compound inhibits the reaction [titanium dioxide results in increased expression of PEBP1 mRNA] (PMID 31298478)
- the compound inhibits the reaction [Sodium Fluoride results in decreased expression of PER2 protein] (PMID 36063856)
- the compound inhibits the reaction [titanium dioxide results in decreased expression of PHYH mRNA] (PMID 31298478)
- the compound promotes the reaction [Ethanol results in increased expression of PIK3C3 mRNA] (PMID 24095927)
- PIK3CA protein promotes the reaction [the compound results in decreased susceptibility to Excitatory Amino Acid Agents] (PMID 20542495)
- PIK3CA protein results in increased susceptibility to the compound (PMID 20542495)
- the compound inhibits the reaction [titanium dioxide results in increased expression of PIM3 mRNA] (PMID 31298478)
- the compound results in decreased phosphorylation of and results in decreased activity of PLCG1 protein (PMID 23514766)
- the compound inhibits the reaction [titanium dioxide results in increased expression of PLEKHF1 mRNA] (PMID 31298478)
- the compound inhibits the reaction [titanium dioxide results in increased expression of PLIN4 mRNA] (PMID 31298478)
- the compound inhibits the reaction [titanium dioxide results in increased expression of PLXNA2 mRNA] (PMID 31298478)
- PNPLA2 protein promotes the reaction [the compound results in decreased expression of TNF mRNA] (PMID 24817795)
- PNPLA2 protein results in increased susceptibility to the compound (PMID 24817795)
- the compound inhibits the reaction [lipopolysaccharide, Escherichia coli O111 B4 inhibits the reaction [POMC protein modified form results in increased secretion of Corticosterone]] (PMID 27052214)
- [the compound results in increased abundance of Homocysteine] which results in decreased activity of PON1 protein (PMID 19028542)
- the compound inhibits the reaction [POR protein affects the reaction [Benzo(a)pyrene results in increased chemical synthesis of benzo(a)pyrene-7,8-dihydrodiol-9,10-epoxide-DNA]] (PMID 28111842)
- [the compound co-treated with Dietary Fats] results in increased expression of PPARA mRNA (PMID 26423427)
- [the compound co-treated with Dietary Fats] results in increased expression of PPARA protein (PMID 26423427)
- [the compound co-treated with Oxygen deficiency] results in increased expression of PPARA mRNA (PMID 21113404)
- the compound inhibits the reaction [Glucose results in decreased expression of PPARA protein] (PMID 23090186)
- [Dietary Fats co-treated with the compound] results in increased expression of PPARD mRNA (PMID 29197120)
- benzyloxycarbonylleucyl-leucyl-leucine aldehyde inhibits the reaction [the compound results in decreased expression of PPARG protein] (PMID 18555852)
- epoxomicin inhibits the reaction [the compound results in decreased expression of PPARG protein] (PMID 18555852)
- PPARG protein affects the susceptibility to the compound (PMID 23525482)
- [the compound co-treated with Dietary Fats] results in decreased expression of PPARG mRNA (PMID 24985011)
- [the compound co-treated with Oxygen deficiency] results in increased expression of PPARG protein (PMID 21113404)
- the compound inhibits the reaction [Acrolein results in decreased expression of PPARG protein] (PMID 34813903)
- the compound inhibits the reaction [Dietary Fats results in decreased expression of PPARG protein] (PMID 29197120)
- the compound inhibits the reaction [Ethanol results in increased expression of PPARG mRNA] (PMID 18755807)
- the compound inhibits the reaction [Niacinamide results in increased expression of PPARG protein] (PMID 22539994)
- the compound inhibits the reaction [Sodium Fluoride results in decreased expression of PPARG protein] (PMID 36063856)
- the compound results in decreased stability of and results in decreased activity of PPARG protein (PMID 18555852)
- the compound results in increased degradation of and results in increased ubiquitination of PPARG protein (PMID 18555852)
- Rosiglitazone inhibits the reaction [the compound analog results in decreased expression of PPARG mRNA] (PMID 24779192)
- splitomicin promotes the reaction [the compound results in decreased expression of PPARG mRNA] (PMID 23525482)
- splitomicin promotes the reaction [the compound results in decreased expression of PPARG protein] (PMID 23525482)
- 6-chloro-2,3,4,9-tetrahydro-1H-carbazole-1-carboxamide inhibits the reaction [the compound inhibits the reaction [manganese chloride results in increased acetylation of PPARGC1A protein]] (PMID 34738708)
- [lipopolysaccharide, E coli O55-B5 co-treated with the compound] results in increased expression of PPARGC1A mRNA (PMID 24041027)
- PPARGC1A protein affects the susceptibility to the compound (PMID 23090186)
- PRKAA1 gene mutant form inhibits the reaction [the compound results in increased expression of PPARGC1A mRNA] (PMID 25761413)
- the compound affects the localization of and results in decreased acetylation of PPARGC1A protein (PMID 29723566)
- [the compound co-treated with Quercetin co-treated with Phytic Acid] results in increased expression of PPARGC1A mRNA (PMID 18657603)
- the compound inhibits the reaction [Cadmium results in decreased expression of PPARGC1A protein] (PMID 28286268)
- the compound inhibits the reaction [[Ethanol results in decreased activity of SIRT1 protein] which results in increased acetylation of PPARGC1A protein] (PMID 18755807)
- the compound inhibits the reaction [Ethanol results in decreased expression of PPARGC1A mRNA] (PMID 18755807)
- the compound inhibits the reaction [[Hydrogen Peroxide co-treated with Staurosporine] results in increased acetylation of PPARGC1A protein] (PMID 23293585)
- the compound inhibits the reaction [manganese chloride results in increased acetylation of PPARGC1A protein] (PMID 34738708)
- the compound inhibits the reaction [triptolide affects the localization of and results in increased acetylation of PPARGC1A protein] (PMID 29723566)
- the compound promotes the reaction [SIRT1 protein results in decreased acetylation of PPARGC1A protein] (PMID 17581637)
- the compound results in decreased acetylation of and results in increased activity of PPARGC1A protein (PMID 17112576)
- [the compound results in increased activity of SIRT1 protein] which results in decreased acetylation of PPARGC1A protein (PMID 18755807)
- [the compound results in increased activity of SIRT1 protein] which results in increased expression of PPARGC1A protein (PMID 20561979)
- SIRT1 protein affects the reaction [the compound results in increased expression of PPARGC1A mRNA] (PMID 34216621)
- [SIRT1 protein co-treated with the compound] affects the reaction [Glucose affects the expression of PPARGC1A protein] (PMID 23090186)
- SIRT1 protein promotes the reaction [the compound results in increased expression of PPARGC1A mRNA] (PMID 19934007)
- SIRT3 protein affects the reaction [the compound inhibits the reaction [Cadmium results in decreased expression of PPARGC1A protein]] (PMID 28286268)
- STK11 protein affects the reaction [the compound results in increased expression of PPARGC1A mRNA] (PMID 34216621)
- tin protoporphyrin IX inhibits the reaction [[lipopolysaccharide, E coli O55-B5 co-treated with the compound] results in increased expression of PPARGC1A mRNA] (PMID 24041027)
- tin protoporphyrin IX inhibits the reaction [the compound results in increased expression of PPARGC1A mRNA] (PMID 24041027)
- the compound promotes the reaction [Cocaine results in increased phosphorylation of PPP1R1B protein] (PMID 23499958)
- the compound inhibits the reaction [titanium dioxide results in increased expression of PPP1R3B mRNA] (PMID 31298478)
- [the compound co-treated with Imiquimod] results in decreased expression of PPP1R3C mRNA (PMID 25965695)
- the compound inhibits the reaction [PPT1 gene mutant form results in decreased expression of SYP protein] (PMID 21224254)
- [Dietary Fats co-treated with the compound] results in increased expression of PRDM16 mRNA (PMID 29197120)
- dorsomorphin inhibits the reaction [the compound results in increased expression of PRDM16 protein] (PMID 25761413)
- PRKAA1 gene mutant form inhibits the reaction [the compound results in increased expression of PRDM16 mRNA] (PMID 25761413)
- PRKAA1 gene mutant form inhibits the reaction [the compound results in increased expression of PRDM16 protein] (PMID 25761413)
- [2-(4-morpholino)ethyl-1-phenylcyclohexane-1-carboxylate co-treated with the compound] affects the phosphorylation of PRKAA1 protein (PMID 24885036)
- dorsomorphin inhibits the reaction [the compound results in increased phosphorylation of PRKAA1 protein] (PMID 25761413)
- PRKAA1 gene mutant form inhibits the reaction [the compound results in increased expression of SIRT1 protein] (PMID 25761413)
- PRKAA1 gene mutant form inhibits the reaction [the compound results in increased expression of UCP1 mRNA] (PMID 25761413)
- PRKAA1 gene mutant form inhibits the reaction [the compound results in increased expression of UCP1 protein] (PMID 25761413)
- PRKAA1 protein affects the reaction [the compound inhibits the reaction [Glucose results in decreased expression of SIRT1 protein]] (PMID 23090186)
- PRKAA1 protein affects the susceptibility to the compound (PMID 23090186)
- PRKAA1 protein promotes the reaction [the compound results in increased expression of UCP1 mRNA] (PMID 19934007)
- PRKAA1 protein promotes the reaction [the compound results in increased expression of UCP2 mRNA] (PMID 19934007)
- PRKAA1 protein promotes the reaction [the compound results in increased expression of UCP3 mRNA] (PMID 19934007)
- PRKAA1 protein results in increased susceptibility to the compound (PMID 19934007)
- the compound results in increased phosphorylation of and results in increased activity of PRKAA1 protein (PMID 17464184, 25761413)
- STK11 protein promotes the reaction [the compound results in increased phosphorylation of PRKAA1 protein] (PMID 17438283)
- PRKAA2 protein affects the reaction [the compound inhibits the reaction [Glucose results in decreased expression of SIRT1 protein]] (PMID 23090186)
- PRKAA2 protein affects the susceptibility to the compound (PMID 23090186)
- PRKAA2 protein promotes the reaction [the compound results in increased expression of UCP1 mRNA] (PMID 19934007)
- PRKAA2 protein promotes the reaction [the compound results in increased expression of UCP2 mRNA] (PMID 19934007)
- PRKAA2 protein promotes the reaction [the compound results in increased expression of UCP3 mRNA] (PMID 19934007)
- the compound results in increased phosphorylation of and results in increased activity of PRKAA2 protein (PMID 17464184)
- STK11 protein promotes the reaction [the compound results in increased phosphorylation of PRKAA2 protein] (PMID 17438283)
- the compound results in decreased phosphorylation of and results in decreased activity of PRKD1 protein (PMID 23514766)
- the compound inhibits the reaction [Dextran Sulfate results in increased expression of PTGES protein] (PMID 20132809)
- [the compound results in decreased activity of PTGS1 protein] which results in decreased chemical synthesis of Dinoprostone (PMID 19066340)
- Fluorouracil promotes the reaction [the compound results in decreased expression of PTGS2 protein] (PMID 25936796)
- the compound analog inhibits the reaction [Lipopolysaccharides results in increased expression of PTGS2 mRNA] (PMID 17125270)
- [the compound co-treated with Glucaric Acid] inhibits the reaction [[Tetradecanoylphorbol Acetate co-treated with 9,10-Dimethyl-1,2-benzanthracene] results in increased expression of PTGS2 mRNA] (PMID 23835587)
- the compound inhibits the reaction [Acrolein results in increased expression of PTGS2 protein] (PMID 34813903)
- the compound inhibits the reaction [Azoxymethane results in increased expression of PTGS2 mRNA] (PMID 21355597)
- the compound inhibits the reaction [Azoxymethane results in increased expression of PTGS2 protein] (PMID 21355597)
- the compound inhibits the reaction [Cadmium Chloride results in increased expression of PTGS2 protein] (PMID 27279585)
- the compound inhibits the reaction [Dextran Sulfate results in increased expression of PTGS2 mRNA] (PMID 19940103, 38437956)
- the compound inhibits the reaction [Dextran Sulfate results in increased expression of PTGS2 protein] (PMID 20132809, 30844440)
- the compound inhibits the reaction [Dietary Fats results in increased expression of PTGS2 mRNA] (PMID 24812660)
- the compound inhibits the reaction [Dietary Fats results in increased expression of PTGS2 protein] (PMID 29197120)
- the compound inhibits the reaction [Hydrogen Peroxide results in increased expression of PTGS2 protein] (PMID 10718345)
- the compound inhibits the reaction [[Lipids results in increased expression of PTGS2 protein] which results in increased chemical synthesis of Dinoprostone] (PMID 18081942)
- the compound inhibits the reaction [Lipopolysaccharides results in increased expression of PTGS2 mRNA] (PMID 17125270, 22363816, 22952890)
- the compound inhibits the reaction [Lipopolysaccharides results in increased expression of PTGS2 protein] (PMID 10718345, 16116226, 22025971)
- the compound inhibits the reaction [Poly I-C results in increased expression of PTGS2 protein] (PMID 16116226)
- the compound inhibits the reaction [Rotenone results in increased expression of PTGS2 mRNA] (PMID 23593274)
- the compound inhibits the reaction [Superoxides results in increased expression of PTGS2 protein] (PMID 10718345)
- the compound inhibits the reaction [[Tetradecanoylphorbol Acetate co-treated with 9,10-Dimethyl-1,2-benzanthracene] results in increased expression of PTGS2 mRNA] (PMID 23835587)
- the compound inhibits the reaction [Tetradecanoylphorbol Acetate results in increased activity of PTGS2 protein] (PMID 18551458)
- the compound inhibits the reaction [Tetradecanoylphorbol Acetate results in increased expression of PTGS2] (PMID 15630167, 26100520)
- the compound inhibits the reaction [Tetradecanoylphorbol Acetate results in increased expression of PTGS2 protein] (PMID 10718345, 16474181)
- the compound inhibits the reaction [TNF protein results in increased expression of PTGS2 mRNA] (PMID 18549505)
- the compound promotes the reaction [Fluorouracil results in decreased expression of PTGS2 protein] (PMID 25936796)
- the compound promotes the reaction [Ursolic Acid inhibits the reaction [Tetradecanoylphorbol Acetate results in increased expression of PTGS2]] (PMID 26100520)
- Ursolic Acid promotes the reaction [the compound inhibits the reaction [Tetradecanoylphorbol Acetate results in increased expression of PTGS2]] (PMID 26100520)
- Wortmannin inhibits the reaction [the compound inhibits the reaction [Lipopolysaccharides results in increased expression of PTGS2 mRNA]] (PMID 22952890)
- Wortmannin inhibits the reaction [the compound inhibits the reaction [Lipopolysaccharides results in increased expression of PTGS2 protein]] (PMID 22952890)
- [sodium arsenate co-treated with the compound] affects the expression of PTH protein (PMID 37797956)
- PTPN1 protein results in increased susceptibility to the compound (PMID 20026400)

Compound: Resveratrol (MeSH D000077185)
